Category: Other;TF Gene Candidate
Organism: Homo sapiens
Source: Lambert2018, tfcat annot

Members (9):
- CCNT1, HES7, IRX4, IRX6, MLLT11, PER1, SCMH1, TBX22, TCF7L2